ZC2HC1A (Homo sapiens): relations recorded in Comparative Toxicogenomics Database
Gene-to-gene relations here were derived automatically, often by joining two papers through a shared chemical. They need not mean that one gene acts on the other.

ZC2HC1A has its expression controlled by PPARA [PMID 19710929].
ZC2HC1A is affected by (-)-epigallocatechin 3-gallate [PMID 22079256]; Enterolactone [PMID 19167446]; FR900359 [PMID 37730182]; Resveratrol [PMID 19167446]; Selenium [PMID 19244175]; Vitamin E [PMID 19244175]; aflatoxin B1 [PMID 27153756]; all-trans-retinoic acid [PMID 21934132]; caffeine [PMID 35688186]; cisplatin [PMID 27392435]; copper(II) sulfate [PMID 19549813]; coumestrol [PMID 19167446]; crocidolite asbestos [PMID 29523930]; cyclosporin A [PMID 19770486, 27989131]; dicrotophos [PMID 28302478]; doxorubicin [PMID 29803840]; gold molecular entity [PMID 34973136]; methotrexate [PMID 24449571]; methyl methanesulfonate [PMID 23649840, 26011545]; paracetamol [PMID 21420995, 22230336, 29067470, 33387578]; pirinixic acid [PMID 19710929]; potassium chromate [PMID 22079256]; sodium arsenite [PMID 34032870]; trichostatin A [PMID 28542535]; triclosan [PMID 30510588].
ZC2HC1A is affected by urethane [PMID 28818685]; valproic acid [PMID 23179753, 27188386, 29154799].